# CcpA regulon

Organism: Lactobacillus johnsonii NCC 533
Source: RegPrecise 3
Regulator type: Transcription factor
Size: 57 genes in 35 operons
Method: comparative genomics reconstruction; positions are relative to the first gene's start codon

Regulated operons:
Operon ccpA
  Site: TCGTAAACGGTTGCAA at -74 (score 4)
  ccpA (LJ0491): Carbon catabolism global transcriptional regulator CcpA, LacI family
Operon guaA
  Site: ATTAAAGCGCTATTTT at -120 (score 4)
  guaA (LJ0229): GMP synthase (EC 6.3.5.2)
Operon spxB
  Site: CAGCAACCGCTTTCAA at -79 (score 4.1)
  spxB (LJ1853): Pyruvate oxidase (EC 1.2.3.3)
Operon agl-nplT
  Site: TTGTAAGCGCTTATAA at -53 (score 5)
  agl (LJ0211): Oligo-1,6-glucosidase (EC 3.2.1.10)
  nplT (LJ0212): Neopullulanase (EC 3.2.1.135)
Operon fruR-fruB-fruA
  Site: CTGAAAGCGTTTATCA at -40 (score 4.1)
  fruR (LJ0570): Fructose utilization transcriptional regulator FruR, DeoR family
  fruB (LJ0571): 1-phosphofructokinase (EC 2.7.1.56)
  fruA (LJ0572): Fructose-specific PTS system, IIABC component (EC 2.7.1.69)
Operon licT
  Site: ATGTAAGCGCTATTAT at -141 (score 4.7)
  licT (LJ0623): Beta-glucoside bgl operon transcriptional antiterminator, BglG family
Operon pnuC
  Site: AAGAAAGCGCTATCTA at -173 (score 4.6)
  pnuC (LJ0643): NrdR-regulated deoxyribonucleotide transporter; Nicotinamide mononucleotide transporter
Operon pmi
  Site: TTGAAAGTGGTTTCAA at -60 (score 4.6)
  pmi (LJ0916): Mannose-6-phosphate isomerase (EC 5.3.1.8)
Operon treR-treA
  Site: AAGTATCCGCTTTCAT at 4 (score 4.4)
  treR (LJ0759): Trehalose utilization transcriptional regulator TreR, GntR family
  treA (LJ0758): Trehalose-6-phosphate hydrolase (EC 3.2.1.93)
Operon treP
  Sites: AAGTAAGCTTTTTCAT at -104 (score 4.4); ATGAAAGCGGATACTT at -36 (score 4.5)
  treP (LJ0760): Trehalose-specific PTS system, EIIABC component (EC 2.7.1.69)
Operon manL-manM-manN-manO
  Sites: ATGCAAGCATTTTCAA at -106 (score 4.4); AAGCAAACGTATACAT at -68 (score 4.1)
  manL (LJ0503): Mannose-specific PTS system, IIAB component (EC 2.7.1.69)
  manM (LJ0504): Mannose-specific PTS system, IIC component (EC 2.7.1.69)
  manN (LJ0505): Mannose-specific PTS system, IID component (EC 2.7.1.69)
  manO (LJ0506): Predicted regulator of the mannose operon, ManO
Operon bglA
  Sites: ATGAAACCGTTTGCAA at -132 (score 4.8); TCGAAAACGCTTACTT at -35 (score 4.3)
  bglA (LJ0182): 6-phospho-beta-glucosidase (EC 3.2.1.86)
Operon rafR
  Sites: TTGTATTCGCTTTCAA at -200 (score 4.6); ATGTATACGCTTTATA at -166 (score 4.2)
  rafR (LJ0259): Raffinose utilization transcriptional regulator RafR, AraC family
Operon fmpA-fmpB-fmpC-fmpD-fmpE
  Site: CAGTAAACGATTACAT at -82 (score 4.2)
  fmpA (LJ1656): Predicted mannose specific PTS system, IIA component
  fmpB (LJ1655): Predicted mannose specific PTS system, IIB component
  fmpC (LJ1654): Predicted mannose specific PTS system, IIC component
  fmpD (LJ1653): Predicted mannose specific PTS system,
  fmpE (LJ1652): Predicted mannose specific PTS system, putative EII component
Operon mapA-pgmB
  Site: TGTTAAGCGCTTTCAA at -70 (score 4.5)
  mapA (LJ0213): Maltose phosphorylase (EC 2.4.1.8) / Trehalose phosphorylase (EC 2.4.1.64)
  pgmB (LJ0214): Beta-phosphoglucomutase (EC 5.4.2.6)
Operon pck
  Site: TTGAAACCGCTTTCTA at -38 (score 5)
  pck (LJ0149): Phosphoenolpyruvate carboxykinase (EC 4.1.1.49)
Operon licT-bglP-bglH
  Site: AAGAAAGCGATATCAT at -126 (score 4.6)
  licT (LJ0542): Beta-glucoside bgl operon transcriptional antiterminator, BglG family
  bglP (LJ0543): Beta-glucoside-specific PTS system, IIBCA component (EC 2.7.1.69)
  bglH (LJ0544): 6-phospho-beta-glucosidase (EC 3.2.1.86)
Operon simA
  Site: TTGAAAACGCTTTCTT at -127 (score 5.2)
  simA (LJ0635): Maltose-6'-phosphate glucosidase (EC 3.2.1.122)
Operon pfk-pyk
  Site: TTGAAAGCGAAAACAT at -132 (score 4.5)
  pfk (LJ1079): 6-phosphofructokinase (EC 2.7.1.11)
  pyk (LJ1080): Pyruvate kinase (EC 2.7.1.40)
Operon glcT-glclP
  Site: TTGCAATCGTTTACAT at -143 (score 4.6)
  glcT (LJ1262): Beta-glucoside bgl operon antiterminator, BglG family
  glclP (LJ1261): Beta-glucosides PTS, EIIBCA (EC 2.7.1.69)
Operon bglB-LBA0884
  Site: ATGTAAGCGATTGCAA at -28 (score 4.7)
  bglB (LJ0194): Beta-glucosidase (EC 3.2.1.21); 6-phospho-beta-glucosidase (EC 3.2.1.86)
  LBA0884 (LJ0193): PTS system, IIC component
Operon adhE
  Site: ATGTAACCGATAACAT at -162 (score 4.5)
  adhE (LJ1766): Alcohol dehydrogenase (EC 1.1.1.1); Acetaldehyde dehydrogenase (EC 1.2.1.10)
Operon gabD
  Site: AAGAAAGCGCTTTATA at -44 (score 4.6)
  gabD (LJ0671): Succinate-semialdehyde dehydrogenase [NAD] (EC 1.2.1.24); Succinate-semialdehyde dehydrogenase [NADP+] (EC 1.2.1.16)
Operon pepQ
  Site: TTGCAACCGTTTACGA at -85 (score 4.2)
  pepQ (LJ0490): Xaa-Pro dipeptidase (EC 3.4.13.9)
Operon ptsH-ptsI
  Site: ATGTAAACATTTACAT at -109 (score 4.6)
  ptsH (LJ0816): Phosphotransferase system, HPr-related protein
  ptsI (LJ0817): Phosphoenolpyruvate-protein kinase, PTS system component (EC 2.7.3.9)
Operon scrB-scrR
  Sites: GTGTAAGCGTTTTAAA at -214 (score 4.7); ATGATAGCGTATTCTA at -184 (score 4.3); AAGAATGCGTTTACAT at -37 (score 4.6)
  scrB (LJ0518): Sucrose-6-phosphate hydrolase (EC 3.2.1.26)
  scrR (LJ0517): Sucrose operon repressor ScrR, LacI family
Operon ackB
  Site: ATGAAAGCGCTATACT at -68 (score 4.4)
  ackB (LJ0485): Acetate kinase (EC 2.7.2.1)
Operon scrA
  Sites: ATGTAAACGCATTCTT at -214 (score 4.6); TTTAAAACGCTTACAC at -37 (score 4.4)
  scrA (LJ0519): Sucrose-specific PTS system, IIABC component (EC 2.7.1.69)
Operon ydgI
  Site: ATGTAAGCGCTAATAA at -35 (score 4.6)
  ydgI (LJ1256): Putative NAD(P)H nitroreductase
Operon lacL-lacM
  Site: ATAAAAGCGTCTTCAA at -45 (score 4.4)
  lacL (LJ0855): Beta-galactosidase large subunit (EC 3.2.1.23)
  lacM (LJ0854): Beta-galactosidase small subunit (EC 3.2.1.23)
Operon agl3
  Site: TTGAAAGCGAATACAA at -35 (score 4.8)
  agl3 (LJ0569): Alpha-glucosidase (EC 3.2.1.20)
Operon galK-galT-galM
  Site: ATGAAAACGATTACAA at -36 (score 5.1)
  galK (LJ0859): Galactokinase (EC 2.7.1.6)
  galT (LJ0860): Galactose-1-phosphate uridylyltransferase (EC 2.7.7.10)
  galM (LJ0861): Aldose 1-epimerase (EC 5.1.3.3)
Operon lacS
  Sites: TATAAAGCGTATACAT at -70 (score 4.2); TTGAAAGCGAATACAA at -36 (score 4.8)
  lacS (LJ0260): Lactose and galactose permease
Operon LJ0862
  Site: ATAAAAGCGTTTAATA at -121 (score 4.3)
  LJ0862: D-Ribose 1,5-phosphomutase (EC 5.4.2.7)
Operon lacX
  Site: ATGTTATCGCTTACAG at -84 (score 4.2)
  lacX (LJ0171): Aldose 1-epimerase

Biological process: Carbon catabolism
Effector: HPr, phosphocarrier protein; Fructose-1,6-bisphosphate
Regulator family: LacI
Regulator locus tag: LJ0491
Regulog: CcpA - Lactobacillaceae
